Reaction: (E)-feruloyl-CoA + serotonin = N-feruloylserotonin + H(+) + CoA
Mass and charge balanced.
Compounds:
- (E)-feruloyl-CoA (MNXM1369395; chebi:87305), C31H40N7O19P3S, charge -4, SMILES COC1=CC(/C=C/C(=O)SCCNC(=O)CCNC(=O)[C@H](O)C(C)(C)COP(=O)([O-])OP(=O)([O-])OC[C@H]2O[C@@H](N3C=NC4=C3N=CN=C4N)[C@H](O)[C@@H]2OP(=O)([O-])[O-])=CC=C1O
- serotonin (MNXM357; chebi:350546), C10H13N2O, charge 1, SMILES [NH3+]CCC1=CNC2=C1C=C(O)C=C2
- N-feruloylserotonin (MNXM17653; chebi:85158), C20H20N2O4, charge 0, SMILES COC1=CC(/C=C/C(=O)NCCC2=CNC3=CC=C(O)C=C23)=CC=C1O
- H(+) (MNXM1; mnx:PROTON), H, charge 1, SMILES [H+]
- CoA (MNXM727276; chebi:57287), C21H32N7O16P3S, charge -4, SMILES CC(C)(COP(=O)([O-])OP(=O)([O-])OC[C@H]1O[C@@H](N2C=NC3=C2N=CN=C3N)[C@H](O)[C@@H]1OP(=O)([O-])[O-])[C@@H](O)C(=O)NCCC(=O)NCCS

The same reaction in each source database:
- MetaCyc: feruloyl-CoA + serotonin => H+ + feruloylserotonin + coenzyme A
- ModelSEED: Feruloyl-CoA + Serotonin = CoA + H+ + ferulic acid serotonin amide

Names: RXN-8710.c
EC numbers: 2.3.1.M35
Source identifiers: MetaCyc RXN-8710, ModelSEED rxn25095
MetaNetX MNXR122438
